Organism: Homo sapiens

Regulation collected from pathway and interaction resources:
DICER1 (Endoribonuclease Dicer) activates [this gene product] [BioGRID, DIP, DOMINO, HINT, HPRD, IntAct, Lit-BM-17, SPIKE, Wang; PMID 15973356, 28174252, 19668211, 19820710, 19836333, 16424907, 16142218, 21858095, 23622242, 23661684, 25446899, 25557550, 29706542, 33328224, 19804757, 24778252, 17145710]
EIF2AK2 (Interferon-induced, double-stranded RNA-activated protein kinase) acts on [this gene product] [HINT, HPRD, InnateDB, Lit-BM-17, PhosphoPoint; PMID 11438532, 14585331, 21903422, 7568151, 10330179]
AKT1 (RAC-alpha serine/threonine-protein kinase) activates [this gene product] [PhosphoSite, SIGNOR; PMID 27407113]
NFYA+NFYB+NFYC complex activates [this gene product] [SPIKE; PMID 16343534]
RPS6KB1 (Ribosomal protein S6 kinase beta-1) activates [this gene product] [PhosphoSite, SIGNOR; PMID 27407113]
RPS6KB2 (Ribosomal protein S6 kinase beta-2) activates [this gene product] [PhosphoSite, SIGNOR; PMID 27407113]
FOXP3 (Forkhead box protein P3) regulates transcription of [this gene product] [HTRIdb; PMID 20554955]
hsa-miR-378g targets the mRNA of [this gene product] [miRTarBase; PMID 32737406]
Phosphorylation at Ser283 by RPS6KB1 [PhosphoSite, SIGNOR; PMID 27407113]; RPS6KB2 [PhosphoSite, SIGNOR; PMID 27407113]; AKT1 [PhosphoSite, SIGNOR; PMID 27407113]
Phosphorylation at Ser286 by RPS6KB1 [SIGNOR; PMID 27407113]; RPS6KB2 [SIGNOR; PMID 27407113]; AKT1 [SIGNOR; PMID 27407113]
Binding partners, no direction known: AGO2 [HINT, HPRD, IntAct, SPIKE; PMID 16424907, 17932509, 18178619, 19716330, 19820710, 23622242, 23636329]; NF2 [HPRD, SPIKE; PMID 15123692, 16189514]; PRKRA [HINT, HPRD, HuRI, IntAct, Lit-BM-17, SPIKE; PMID 16424907, 25910212, 29231267, 33961781, 21900206, 25416956, 32296183, 24778252]; RBM14 [HPRD, Lit-BM-17, SPIKE; PMID 11443112, 16713569]; STRBP [HINT, IntAct; PMID 33961781, 25416956]; [this gene product] [BioGRID, HINT, HPRD, HuRI, IntAct, Lit-BM-17; PMID 14585207, 11438532, 7568151, 20211142, 25416956, 32296183]; TRAF4 [HPRD, SPIKE; PMID 12023963, 16189514]; ZMAT3 [HINT, HuRI; PMID 34133714]; ZNF346 [HuRI, IntAct; PMID 25416956, 32296183]

Intercellular roles and location: intracellular

Target: TARBP2
Identifier: Q15633
Protein name: RISC-loading complex subunit TARBP2